DCTN5: pathway-derived functional interactions
Reactome functional interaction network. Organism: Homo sapiens.

DCTN5 acts on [activation] AR, FKBP4, HSP90AA1, HSP90AB1, NR3C1, NR3C2, PGR, PTGES3.
DCTN5 is acted on by [activation] RAB18, RAB3GAP1, RAB3GAP2.
DCTN5 is functionally linked, without direction, to [same complex, shared input] ACTR10, ACTR1A, ANK1, ANK2, ANK3, ARCN1, BET1, BICD1, CAPZA1, CAPZA2, CAPZA3, CAPZB, CD55, CD59, CENPE, COPA, COPB1, COPB2, COPE, COPG1, COPG2, COPZ1, COPZ2, DCTN1, DCTN2, DCTN3, DCTN4, DCTN6, DYNC1H1, DYNC1I1, DYNC1I2, DYNC1LI1, DYNC1LI2, DYNLL1, DYNLL2, FOLR1, GALNT1, GALNT2, INS, KDELR1, KIF11, KIF15, KIF18A, KIF22, KIF23, KIF26A, KIF2A, KIF2B, KIF2C, KIF3A, KIF3B, KIF3C, KIF4A, KIF4B, KIF5A, KIFAP3, KLC1, KLC2, RAB1B, RAB6A, RACGAP1, SPTA1, SPTAN1, SPTB, SPTBN1, SPTBN2, SPTBN4, SPTBN5, TMED10, TMED2, TMED3, TMED7, TMED9, USO1, YKT6.
DCTN5 is functionally linked, without direction, to [same complex] PAFAH1B1.
DCTN5 is functionally linked, without direction, to [shared input] ACTR1B, COG1, COG2, COG3, COG4, COG5, COG6, COG7, COG8, GOLGA2, GOLGB1, GORASP1, HLA-DPA1, HLA-DPB1, HLA-DQA1, HLA-DQA2, HLA-DQB1, HLA-DQB2, HLA-DRA, HLA-DRB1, HLA-DRB3, HLA-DRB4, HLA-DRB5, OSBPL1A, RAB7A, RILP, TMEM115.